A human signalling or metabolic network element (an asterisk marks a variant)

[Definition]
PAI -| (PLAU,PLAT)

[Steps]
1. PAI (SERPINE1, SERPINB2, SERPINA5, SERPINE2) inhibits (PLAU,PLAT).

[Genes]
SERPINE1; serpin family E member 1 (GeneID 5054)
SERPINB2; serpin family B member 2 (GeneID 5055)
SERPINA5; serpin family A member 5 (GeneID 5104)
SERPINE2; serpin family E member 2 (GeneID 5270)
PLAU; plasminogen activator, urokinase (GeneID 5328)
PLAT; plasminogen activator, tissue type (GeneID 5327)

Name of this network: Regulation of fibrinolytic system, PAI
KEGG network element N01524, Homo sapiens
Type: Reference

[Network maps]
Coagulation cascade (nt06514)

[Pathways]
Complement and coagulation cascades (hsa04610)

[References]
Yaron JR et al. Fibrinolytic Serine Proteases, Therapeutic Serpins and Inflammation: Fire Dancers and Firestorms. Front Cardiovasc Med 8:648947 (2021) doi:10.3389/fcvm.2021.648947
